Receptor: Ppara
Organism: Mus musculus
Protein name: Peroxisome proliferator-activated receptor alpha

Ligands in cell-cell communication lists:
1. 7-a,27-Dihydroxycholesterol: listed by MEBOCOST; metabolite nuclear receptor
2. DHEA (made or released through Ubash3b): listed by CellChatDB v2; DHEA signalling; non-protein signaling; PMID 18079279
3. DHEAS (made or released through Sult1a1): listed by CellChatDB v2; DHEAS signalling; non-protein signaling
4. DHEAS (made or released through Sult1e1): listed by CellChatDB v2; DHEAS signalling; non-protein signaling
5. DHEAS (made or released through Sult2a1): listed by CellChatDB v2; DHEAS signalling; non-protein signaling
6. Dehydroepiandrosterone: listed by MEBOCOST; metabolite nuclear receptor
7. Dehydroepiandrosterone sulfate: listed by MEBOCOST; metabolite nuclear receptor
8. Leukotriene B4: listed by MEBOCOST; metabolite nuclear receptor; PMID 20615454
9. Phytanic acid: listed by MEBOCOST; metabolite nuclear receptor; PMID 11923221